Erythropoietin activates Phosphoinositide-3-kinase (PI3K)

Organism: Homo sapiens
Source: Reactome R-HSA-9027276; GO: positive regulation of phosphatidylinositol 3-kinase/protein kinase B signal transduction (GO:0051897)

PI3K can bind the activated EPO receptor (EPOR) by three different mechanisms: direct binding to phospho-Y479 of the EPOR, indirect binding via phosphorylated IRS2 bound to the EPOR, and indirect binding via phosphorylated GAB1 bound to the EPOR (Bouscary et al. 2003, Schmidt et al. 2004, reviewed in Kuhrt and Wojchowski 2015). PI3K phosphorylates phosphatidylinositol 4,5-bisphosphate to yield phosphatidylinositol 3,4,5-trisphosphate which recruits AKT1 to the membrane.
Evidence (PubMed): 25887776, 15149544, 12506011

Parent pathway: Signaling by Erythropoietin

Steps, following the curated links (steps without a link are placed after those that make their inputs):

Reaction 1: EPO:phospho-EPOR:phospho-JAK2:LYN:IRS2 binds GAB1
Equation: GAB1 [cytosol] + EPO:p-8Y-EPOR:p-12Y-JAK2:LYN:IRS2 [plasma membrane] => EPO:p-8Y-EPOR:p-12Y-JAK2:LYN:IRS2:GAB1 [plasma membrane]
GAB1 binds directly to phosphotyrosines 344 and 402 of the EPOR (Bouscary et al. 2003, Montoye et al. 2005). GAB1 can also indirectly bind the EPOR via SHC1 or GRB2. GAB2 is absent from human erythroid progenitors but present in mouse erythroid progenitors (Wickrema et al. 1999).
Where:
  EPO:p-8Y-EPOR:p-12Y-JAK2:LYN:IRS2 = complex of p-8Y-EPOR:p-12Y-JAK2:LYN:IRS2, EPO
  p-8Y-EPOR:p-12Y-JAK2:LYN:IRS2 = complex of 2 p-12Y-JAK2, 2 LYN, 2 p-8Y-EPOR, 2 IRS2
  p-12Y-JAK2: with O4'-phospho-L-tyrosine at 868, O4'-phospho-L-tyrosine at 966, O4'-phospho-L-tyrosine at 972, O4'-phospho-L-tyrosine at 1008, O4'-phospho-L-tyrosine at 813, O4'-phospho-L-tyrosine at 119, O4'-phospho-L-tyrosine at 221, O4'-phospho-L-tyrosine at 372, O4'-phospho-L-tyrosine at 373, O4'-phospho-L-tyrosine at 570, O4'-phospho-L-tyrosine at 637, O4'-phospho-L-tyrosine at 1007
  p-8Y-EPOR: with O4'-phospho-L-tyrosine at 368, O4'-phospho-L-tyrosine at 426, O4'-phospho-L-tyrosine at 454, O4'-phospho-L-tyrosine at 456, O4'-phospho-L-tyrosine at 468, O4'-phospho-L-tyrosine at 485, O4'-phospho-L-tyrosine at 489, O4'-phospho-L-tyrosine at 504
  EPO:p-8Y-EPOR:p-12Y-JAK2:LYN:IRS2:GAB1 = complex of GAB1, EPO:p-8Y-EPOR:p-12Y-JAK2:LYN:IRS2
Evidence (PubMed): 15644415, 12506011, 10455108
Follows, from another pathway: Phospho-JAK2 phosphorylates EPOR (in Signaling by Erythropoietin)

Reaction 2: JAK2 phosphorylates GAB1 in EPO:phospho-EPOR:phospho-JAK2:LYN:IRS2:GAB1
Equation: EPO:p-8Y-EPOR:p-12Y-JAK2:LYN:IRS2:GAB1 [plasma membrane] + ATP [cytosol] => EPO:p-8Y-EPOR:p-12Y-JAK2:LYN:IRS2:p-Y-GAB1 [plasma membrane] + ADP [cytosol]
Enzyme or catalyst: EPO:p-8Y-EPOR:p-12Y-JAK2:LYN:IRS2:GAB1 [plasma membrane], protein tyrosine kinase activity (active unit: p-12Y-JAK2) (EC 2.7.10.2)
Phosphorylated JAK2 in a complex with EPOR and GAB1 phosphorylates GAB1 on unknown tyrosine residues (Lecoq-Lafon et al. 1999, Wickrema et al. 1999, Bouscary et al. 2003, Fukumoto et al. 2009). Phosphorylated GAB1 serves as a scaffold for binding downstream signaling molecules including phosphatidylinositol 4,5-bisphosphate 3-kinase (PI3K) (Bouscary et al. 2003).
Where:
  EPO:p-8Y-EPOR:p-12Y-JAK2:LYN:IRS2:p-Y-GAB1 = complex of EPO:p-8Y-EPOR:p-12Y-JAK2:LYN:IRS2, p-Y-GAB1
  p-Y-GAB1: with O4'-phospho-L-tyrosine
Evidence (PubMed): 10194437, 12506011, 10455108, 19665053
Next: step 3

Reaction 3: EPO:phospho-EPOR:phospho-JAK2:LYN:IRS2:phospho-GAB1 binds PI3K
Equation: EPO:p-8Y-EPOR:p-12Y-JAK2:LYN:IRS2:p-Y-GAB1 [plasma membrane] + PI3K alpha, gamma [cytosol] => EPO:p-8Y-EPOR:p-12Y-JAK2:LYN:IRS2:p-Y-GAB1:PI3K [plasma membrane]
Phosphorylated GAB1 in a complex with EPOR binds the p85 subunit of phosphatidylinositol 4,5-bisphosphate 3-kinase (PI3K) (Lecoq-Lafon et al. 1999, Wickrema et al. 1999, Bouscary et al. 2003).
Where:
  PI3K alpha, gamma = any of PIK3CA:PIK3R1, PIK3CB:PIK3R1, PIK3CD:PIK3R1, PIK3CG:PIK3R5
  PIK3CA:PIK3R1 = complex of PIK3CA, PIK3R1
  PIK3CB:PIK3R1 = complex of PIK3CB, PIK3R1
  PIK3CD:PIK3R1 = complex of PIK3CD, PIK3R1
  PIK3CG:PIK3R5 = complex of PIK3R5, PIK3CG
  EPO:p-8Y-EPOR:p-12Y-JAK2:LYN:IRS2:p-Y-GAB1:PI3K = complex of EPO:p-8Y-EPOR:p-12Y-JAK2:LYN:IRS2:p-Y-GAB1, PI3K alpha, gamma
Evidence (PubMed): 10194437, 12506011, 10455108
Next: step 7

Reaction 4: EPO:phospho-EPOR:phospho-JAK2:LYN:IRS2 phosphorylates IRS2
Equation: EPO:p-8Y-EPOR:p-12Y-JAK2:LYN:IRS2 [plasma membrane] + ATP [cytosol] => EPO:p-8Y-EPOR:p-12Y-JAK2:LYN:p-Y-IRS2 [plasma membrane] + ADP [cytosol]
Enzyme or catalyst: EPO:p-8Y-EPOR:p-12Y-JAK2:LYN:IRS2 [plasma membrane], protein tyrosine kinase activity (EC 2.7.10.2)
IRS2 is constitutively associated with EPOR and is phosphorylated on tyrosine residues in response to EPO (Verdier et al. 1997, Bouscary et al. 2003). The phosphorylated IRS2 serves as a docking site for downstream signaling proteins, notably phosphatidylinositol 4,5-bisphosphate 3-kinase (PI3K) (Bouscary et al. 2003).
Where:
  EPO:p-8Y-EPOR:p-12Y-JAK2:LYN:p-Y-IRS2 = complex of p-8Y-EPOR:p-12Y-JAK2:LYN:p-Y-IRS2, EPO
  p-8Y-EPOR:p-12Y-JAK2:LYN:p-Y-IRS2 = complex of 2 p-12Y-JAK2, 2 LYN, 2 p-8Y-EPOR, 2 p-Y-IRS2
  p-Y-IRS2: with O4'-phospho-L-tyrosine
Evidence (PubMed): 9334184, 12506011
Follows, from another pathway: Phospho-JAK2 phosphorylates EPOR (in Signaling by Erythropoietin)
Next: step 5

Reaction 5: EPO:phospho-EPOR:phospho-JAK2:LYN:phospho-IRS2 binds PI3K
Equation: EPO:p-8Y-EPOR:p-12Y-JAK2:LYN:p-Y-IRS2 [plasma membrane] + PI3K alpha, gamma [cytosol] => EPO:p-8Y-EPOR:p-12Y-JAK2:LYN:p-Y-IRS2:PI3K [plasma membrane]
Phosphatidylinositol 4,5-bisphosphate 3-kinase (PI3K) binds phosphorylated IRS2 associated with the phosphorylated EPOR (Bouscary et al. 2003).
Where:
  EPO:p-8Y-EPOR:p-12Y-JAK2:LYN:p-Y-IRS2:PI3K = complex of EPO:p-8Y-EPOR:p-12Y-JAK2:LYN:p-Y-IRS2, PI3K alpha, gamma
Evidence (PubMed): 11598010, 12506011
Next: step 7

Reaction 6: EPO:phospho-EPOR:phospho-JAK2:LYN:IRS2 binds PI3K
Equation: EPO:p-8Y-EPOR:p-12Y-JAK2:LYN:IRS2 [plasma membrane] + PI3K alpha, gamma [cytosol] => EPO:p-8Y-EPOR:p-12Y-JAK2:LYN:IRS2:PI3K [plasma membrane]
Phosphatidylinositol 4,5-bisphosphate 3-kinase (PI3K) can directly bind phosphotyrosine-479 in the cytosolic domain of EPOR (Kubota et al. 2001, Bouscary et al. 2003, and inferred from mouse homologs).
Where:
  EPO:p-8Y-EPOR:p-12Y-JAK2:LYN:IRS2:PI3K = complex of EPO:p-8Y-EPOR:p-12Y-JAK2:LYN:IRS2, PI3K alpha, gamma
Evidence (PubMed): 11598010, 12506011
Follows, from another pathway: Phospho-JAK2 phosphorylates EPOR (in Signaling by Erythropoietin)
Next: step 7

Reaction 7: EPOR-associated PI3K phosphorylates PIP2 to PIP3
Equation: PIP2 [plasma membrane] + ATP [cytosol] => PIP3 [plasma membrane] + ADP [cytosol]
Enzyme or catalyst: PI3K bound to EPOR [plasma membrane], 1-phosphatidylinositol-4,5-bisphosphate 3-kinase activity (active unit: PI3K alpha, gamma) (EC 2.7.1.153)
Phosphatidylinositol 4,5-bisphosphate 3-kinase (PI3K) associated with EPOR phosphorylates phosphatidylinositol 4,5-bisphosphate to yield phosphatidyl 3,4,5-trisphosphate (Kubota et al. 2001, Schmidt et al. 2004). PI3K binds the phosphorylated EPOR directly or indirectly via phosphorylated IRS2 or phosphorylated GAB1 (Bouscary et al. 2003).
Where:
  PIP2 = 1-phosphatidyl-1D-myo-inositol 4,5-bisphosphate(5-)
  PIP3 = 1-phosphatidyl-1D-myo-inositol 3,4,5-trisphosphate(7-)
  PI3K bound to EPOR = any of EPO:p-8Y-EPOR:p-12Y-JAK2:LYN:IRS2:p-Y-GAB1:PI3K, EPO:p-8Y-EPOR:p-12Y-JAK2:LYN:p-Y-IRS2:PI3K, EPO:p-8Y-EPOR:p-12Y-JAK2:LYN:IRS2:PI3K
Evidence (PubMed): 15149544, 11598010, 12506011

Participating genes (12): EPO, EPOR, GAB1, IRS2, JAK2, LYN, PIK3CA, PIK3CB, PIK3CD, PIK3CG, PIK3R1, PIK3R5